tetrahydroxypteridine lyase (isomerizing)
KEGG reaction R04154

Equation
Tetrahydroxypteridine <=> Xanthine-8-carboxylate

Compounds
* Tetrahydroxypteridine (C03178, C6H4N4O4)
* Xanthine-8-carboxylate (C03314, C6H4N4O4)

Substrate-product pairs
* Tetrahydroxypteridine / Xanthine-8-carboxylate (RC01090)

Enzymes
* tetrahydroxypteridine cycloisomerase (EC 5.5.1.3)

Comment
* multi-step reaction

Cross-references
* RHEA: 18100
